RHEA:71723: L-alanyl-L-leucyl-L-alanine(out) + H(+)(out) = L-alanyl-L-leucyl-L-alanine(in) + H(+)(in)

Left side:
- L-alanyl-L-leucyl-L-alanine [Ala-Leu-Ala zwitterion] (outside): CHEBI:191212; formula C12H23N3O4, charge 0; SMILES CC(C)C[C@H](NC(=O)[C@H](C)[NH3+])C(=O)N[C@@H](C)C(=O)[O-]
- H(+) [hydron] (outside): CHEBI:15378; formula H, charge 1; SMILES [H+]
Right side:
- L-alanyl-L-leucyl-L-alanine [Ala-Leu-Ala zwitterion] (inside): CHEBI:191212; formula C12H23N3O4, charge 0; SMILES CC(C)C[C@H](NC(=O)[C@H](C)[NH3+])C(=O)N[C@@H](C)C(=O)[O-]
- H(+) [hydron] (inside): CHEBI:15378; formula H, charge 1; SMILES [H+]
Reaction SMILES (left to right): CC(C)C[C@H](NC(=O)[C@H](C)[NH3+])C(=O)N[C@@H](C)C(=O)[O-].[H+]>>CC(C)C[C@H](NC(=O)[C@H](C)[NH3+])C(=O)N[C@@H](C)C(=O)[O-].[H+]
Status: approved, transport across a membrane, chemically balanced.
Specific form of: an L-amino acid tripeptide(out) + H(+)(out) = an L-amino acid tripeptide(in) + H(+)(in) (RHEA:64400)

Enzymes curated in Swiss-Prot (5 proteins, 5 organisms):
- Oryctolagus cuniculus (Rabbit): SLC15A1, Solute carrier family 15 member 1 (P36836; physiological direction left-to-right; experimental; PMID:8139693)
- Canis lupus familiaris (Dog) (Canis familiaris): SLC15A1, Solute carrier family 15 member 1 (Q8WMX5; physiological direction left-to-right; by similarity)
- Homo sapiens (Human): SLC15A1, Solute carrier family 15 member 1 (P46059; physiological direction left-to-right; by similarity)
- Mus musculus (Mouse): Slc15a1, Solute carrier family 15 member 1 (Q9JIP7; physiological direction left-to-right; by similarity)
- Rattus norvegicus (Rat): Slc15a1, Solute carrier family 15 member 1 (P51574; physiological direction left-to-right; by similarity)

Literature: PMID:8139693
